Organism: Pseudomonas aeruginosa PAO1
Location: Cytoplasmic Membrane

Gene Ontology:
Component: membrane

Protein: conserved hypothetical protein (PA2148)